Candidate Homo sapiens genes, from OCR of the figure and alias matching: BCR, SYK, LYN, CD19, BLNK, PDK1, BTK, PTEN, PLCG2, CARD11, BCL10, MALT1

Caption: The central BCR signaling network constructed from literature. Antigen binding induces BCR aggregation and subsequent phosphorylation, which further triggers a complex signaling cascade initiated by phosphorylated LYN and SYK. The BTK-PLCγ2-PKCβ pathway activates downstream NFκB and ERK through divergent paths, while membrane recruitment of PI3K leads to AKT activation. Pathway crosstalks and feedback regulations are highly abundant in the network.
Paper: Effective combination therapies for B cell lymphoma predicted by a virtual disease model. Wei Du, et al. Cancer Res. ;77(8):1818-1830. PMC5392381, Fig. 2
Pathway figure: Central BCR signaling network constructed from literature
